Proteasomal Pup-dependent pathway in Mycobacterium sp. (strain MCS)

Class: Protein degradation

Member: Proteasome-associated ATPase, gene mpa (Mmcs_3132), UniProt Q1B795
  Function: ATPase which is responsible for recognizing, binding, unfolding and translocation of pupylated proteins into the bacterial 20S proteasome core particle. May be essential for opening the gate of the 20S proteasome via an interaction with its C-terminus, thereby allowing substrate entry and access to the site of proteolysis. Thus, the C-termini of the proteasomal ATPase may function like a 'key in a lock' to induce gate opening and therefore regulate proteolysis.
  Evidence for the pathway: by sequence model
Member: Pup--protein ligase, gene pafA (Mmcs_2467), UniProt Q1B959, EC 6.3.1.19
  ATP + [prokaryotic ubiquitin-like protein]-L-glutamate + [protein]-L-lysine = ADP + phosphate + N(6)-([prokaryotic ubiquitin-like protein]-gamma-L-glutamyl)-[protein]-L-lysine.
  Evidence for the pathway: by sequence model
Member: Proteasome subunit alpha, gene prcA (Mmcs_3129), UniProt Q1B798
  Regulation: The formation of the proteasomal ATPase ARC-20S proteasome complex, likely via the docking of the C-termini of ARC into the intersubunit pockets in the alpha-rings, may trigger opening of the gate for substrate entry. Interconversion between the open-gate and close-gate conformations leads to a dynamic regulation of the 20S proteasome proteolysis activity.
  Location: Cytoplasm
  Function: Component of the proteasome core, a large protease complex with broad specificity involved in protein degradation.
  Evidence for the pathway: by sequence model
Member: Proteasome subunit beta, gene prcB (Mmcs_3130), UniProt Q1B797, EC 3.4.25.1
  Cleavage of peptide bonds with very broad specificity.
  Regulation: The formation of the proteasomal ATPase ARC-20S proteasome complex, likely via the docking of the C-termini of ARC into the intersubunit pockets in the alpha-rings, may trigger opening of the gate for substrate entry. Interconversion between the open-gate and close-gate conformations leads to a dynamic regulation of the 20S proteasome proteolysis activity.
  Location: Cytoplasm
  Function: Component of the proteasome core, a large protease complex with broad specificity involved in protein degradation.
  Evidence for the pathway: by sequence model
Member: Prokaryotic ubiquitin-like protein Pup, gene pup (Mmcs_3130.1), UniProt P0CG93
  Function: Protein modifier that is covalently attached to lysine residues of substrate proteins, thereby targeting them for proteasomal degradation. The tagging system is termed pupylation (By similarity).
